Cdh8 (MGI:MGI:107434)
Organism: Mus musculus
Type: Gene Ontology causal activity model

Annotated activities:
- Cdh8 acts causally upstream of or within chemical synaptic transmission (occurs in spinal cord dorsal horn) [mutant phenotype: PMID 17392463]
- Cdh8 acts causally upstream of or within response to cold [mutant phenotype: PMID 17392463]
- Cdh8 acts causally upstream of or within synaptic transmission, glutamatergic (occurs in substantia gelatinosa) [mutant phenotype: PMID 17392463]
Other statements:
- Cdh8 (located in axon terminus (part of spinal cord dorsal horn)) [direct assay: PMID 17392463]
- Cdh8 (located in synaptic cleft (part of spinal cord dorsal horn)) [direct assay: PMID 17392463]